A logic-based diagram of signalling pathways central to macrophage activation
A logic-based diagram of signalling pathways central to macrophage activation. Sobia Raza, et al. BMC Syst Biol. 2008;2:36-36. PMC2383880, F7

The integrated pathway diagram presented at (a) 1–2 hours, (b) 2–4 hours and (c) 4–8 hours post-Ifng treatment. Differentially expressed genes are highlighted in red and the possible consequential downstream events resulting from the changes, (assuming de novo protein synthesis) are highlighted in blue.

Automatic matches of the figure's words to Homo sapiens gene names (unchecked): SOCS3, JAK2, RELA, NFKB2, TNF, FAS, CASP4, LMNA, TLR2
